S-adenosyl-L-methionine biosynthesis in Listeria monocytogenes serovar 1/2a (strain ATCC BAA-679 / EGD-e)

Class: Amino-acid biosynthesis

Sub-pathway: S-adenosyl-L-methionine from L-methionine
Step 1 of 1: S-adenosylmethionine synthase, gene metK (lmo1664), UniProt Q8Y6M0, EC 2.5.1.6
  L-methionine + ATP + H2O = S-adenosyl-L-methionine + phosphate + diphosphate [RHEA:21080]
  Cofactors: Mg(2+), K(+)
  Location: Cytoplasm
  Evidence for the pathway: by sequence model
